Regulation of Lipid Metabolism by Peroxisome proliferator-activated receptor alpha (PPARalpha)
Signed pathway graph from Reactome. Organism: Homo sapiens.
Genes (5): MTTP, PPARA, RXRA, TBL1X, TBL1XR1

PPARA:RXRA Heterodimer is a complex of RXRA, PPARA
PPARA:RXRA Repressor Complex is a complex of TBL1X, PPARA:RXRA Heterodimer, TBL1XR1
PPARA:RXRA Repressor Complex activates or gives rise to (+) PPARA:RXRA Coactivator Complex
linoleic acid activates or gives rise to (+) PPARA:RXRA Coactivator Complex
PPARA:RXRA Coactivator Complex activates transcription of (+) MTTP